MNXR200669: reaction in the MetaNetX namespace

Reaction: a pseudouridine in mRNA = a uridine in mRNA
Mass and charge balanced.
EC numbers: 5.4.99

The same reaction in each source database:
- MetaCyc RXN3O-9966: a uridine in mRNA => a pseudouridine in mRNA
